Biosynthesis of Roseopurpurin C, Roseopurpurin D, Roseopurpurin G in Phaeosphaeria sp. TTI001159

Organism: Phaeosphaeria sp. TTI001159 (NCBI taxon 2633043)
Biosynthetic class: PKS, Type I (ketide length 8)
Locus: OR063823.1, positions 1-27529. Evidence linking the locus to the compound: Heterologous expression [doi:10.1073/pnas.2310522120]
Annotation: completeness complete, quality high, entry pending.

Compounds
Roseopurpurin C: C18H20O7, 348.1209 Da; class Alkylresorcinol/phloroglucinol polyketide; moieties Depsidone ; SMILES CC1=CC(=C(C2=C1C(=O)OC3=C(C(=O)[C@H]([C@]([C@H]3O2)(C)OC)O)C)C)O; bioactivity: inhibitor at 47.0 nanomolar; structure evidence: NMR [doi:10.1073/pnas.2310522120]; database ids npatlas:NPA007044
Roseopurpurin D: C18H20O7, 348.1209 Da; class Alkylresorcinol/phloroglucinol polyketide; moieties Depsidone; SMILES CC1=CC(=C(C2=C1C(=O)OC3=C(C(=O)[C@@H]([C@]([C@H]3O2)(C)OC)O)C)C)O; bioactivity: inhibitor at 9.0 micromolar; structure evidence: NMR [doi:10.1073/pnas.2310522120]; database ids npatlas:NPA017811
Roseopurpurin G: C17H16O6, 316.0947 Da; class Alkylresorcinol/phloroglucinol polyketide; moieties Depsidone; SMILES CC1=CC(=C(C2=C1C(=O)OC3=C(C(=C(C(=C3O2)C)O)O)C)C)O; bioactivity: inhibitor at 40.0 micromolar; structure evidence: NMR [doi:10.1073/pnas.2310522120]; database ids npatlas:NPA004621

There is a homologous BGC in the genome of Aspergillus uvarum, also described within the same paper.

Genes, in cluster order
prosJ (WPM83318.1; 2590 aa, - strand): NR-PKS. predicted role: biosynthetic; domain order SAT - PKS_KS(Iterative-KS) - PKS_AT - PKS_DH - PP-binding - PP-binding - cMT
prosK (WPM83319.1; 560 aa, + strand): Cytochrome P450. predicted role: biosynthetic, additional; domains p450
prosA (WPM83320.1; 503 aa, - strand): Cytochrome P450. predicted role: biosynthetic, additional; domains p450
prosB (WPM83321.1; 312 aa, + strand): Decarboxylase
prosC (WPM83322.1; 354 aa, - strand): Short-chain dehydrogenases/reductase. predicted role: biosynthetic, additional; domain order NAD_binding_4
prosD (WPM83323.1; 172 aa, + strand): Glyoxylase
prosG (WPM83324.1; 298 aa, + strand): Cyclin dependent kinase / resistance gene. predicted role: regulatory; domains Pkinase
prosF (WPM83325.1; 401 aa, - strand): Methyltransferase. predicted role: biosynthetic, additional
prosH (WPM83326.1; 466 aa, + strand): Fungal transcription factor
prosI (WPM83327.1; 576 aa, + strand): Major facilitator superfamily transporter. predicted role: transport

Enzyme order: prosJ -> prosK -> prosB -> prosA+prosC -> prosF => Roseopurpurin C (CC1=CC(=C(C2=C1C(=O)OC3=C(C(=O)[C@H]([C@]([C@H]3O2)(C)OC)O)C)C)O) [doi:10.1073/pnas.2310522120]
Enzyme order: prosJ -> prosK -> prosB -> prosA+prosC -> prosF => Roseopurpurin D (CC1=CC(=C(C2=C1C(=O)OC3=C(C(=O)[C@@H]([C@]([C@H]3O2)(C)OC)O)C)C)O), This product forms via epimerization of roseopurpurin C [doi:10.1073/pnas.2310522120]
Enzyme order: prosJ -> prosK -> prosB -> prosA|prosC => Roseopurpurin G (CC1=CC(=C(C2=C1C(=O)OC3=C(O2)C(=C(C(=C3C)O)O)C)C)O), This product forms through spontaneous dehydration of a pathway intermediate [doi:10.1073/pnas.2310522120]
Enzyme order: prosJ -> prosK -> prosB -> prosA+prosC -> prosF -> prosD => Aculeatusquinone (CC1=CC(O[C@@H]2[C@@](C)(OC)[C@H](O)C(O)=C(C)C2=O)=C(C)C(O)=C1), This is a detoxification product. [doi:10.1073/pnas.2310522120]

References: doi:10.1073/pnas.2310522120